RARRES2, retinoic acid receptor responder (tazarotene induced) 2 (Homo sapiens)

Lipid-related gene in the LIPID MAPS Proteome Database (LMP002013). Gene ID 5919. UniProt Q99969.

Synonyms: HP10433; TIG2
Map Location: 7q36.1
Summary: This gene encodes a secreted chemotactic protein that initiates chemotaxis via the ChemR23 G protein-coupled seven-transmembrane domain ligand. Expression of this gene is upregulated by the synthetic retinoid tazarotene and occurs in a wide variety of tissues. The active protein has several roles, including that as an adipokine and as an antimicrobial protein with activity against bacteria and fungi. [provided by RefSeq, Nov 2014]
Function: Adipocyte-secreted protein (adipokine) that regulates adipogenesis, metabolism and inflammation through activation of the chemokine-like receptor 1 (CMKLR1). Its other ligands include G protein-coupled receptor 1 (GPR1) and chemokine receptor-like 2 (CCRL2). Positively regulates adipocyte differentiation, modulates the expression of adipocyte genes involved in lipid and glucose metabolism and might play a role in angiogenesis, a process essential for the expansion of white adipose tissue. Also acts as a proinflammatory adipokine, causing an increase in secretion of proinflammatory and prodiabetic adipokines, which further impair adipose tissue metabolic function and have negative systemic effects including impaired insulin sensitivity, altered glucose and lipid metabolism, and a decrease in vascular function in other tissues. Can have both pro- and anti-inflammatory properties depending on the modality of enzymatic cleavage by different classes of proteases. Acts as a chemotactic factor for leukocyte populations expressing CMKLR1, particularly immature plasmacytoid dendritic cells, but also immature myeloid DCs, macrophages and natural killer cells. Exerts an anti-inflammatory role by preventing TNF/TNFA-induced VCAM1 expression and monocytes adhesion in vascular endothelial cells. The effect is mediated via inhibiting activation of NF-kappa-B and CRK/p38 through stimulation of AKT1/NOS3 signaling and nitric oxide production. Its dual role in inflammation and metabolism might provide a link between chronic inflammation and obesity, as well as obesity- related disorders such as type 2 diabetes and cardiovascular disease. Exhibits an antimicrobial function in the skin. {ECO
Induction: Inhibited in psoriatic lesions. Activated by tazarotene in skin rafts and in the epidermis of psoriatic lesions.
Ptm: Secreted in an inactive precursor form, prochemerin, which is proteolytically processed by a variety of extracellular proteases to generate forms with differing levels of bioactivity. For example, the removal of six amino acids results in chemerin-157, which exhibits the highest activity, while removal of seven amino acids results in chemerin-156 which has slightly less activity. Some proteases are able to cleave at more than one site and chemerin forms may be sequentially processed by different enzymes to modulate activity levels. The coordinated expression and activity of chemerin-modifying enzymes is essential for regulating its bioactivation, inactivation and, consequently, biological function. Cathepsin G cleaves seven C-terminal amino acids from prochemerin (chemerin-156), elastase is able to cleave six (chemerin-157), eight (chemerin-155) or eleven (chemerin-152), plasmin cleaves five amino acids (chemerin-158), and tryptase cleaves five (chemerin-158) or eight (chemerin-155). Multiple cleavages might be required to fully activate chemerin, with an initial tryptase cleavage resulting in chemerin with low activity (chemerin-158), and a second cleavage by carboxypeptidase N or B producing highly active chemerin (chemerin-157).
Subcellular Location: Secreted .
Tissue Specificity: Expressed at the highest levels in placenta, liver, and white adipose tissue (WAT), and to a lesser extent in many other tissues such as lung, brown adipose tissue, heart, ovary, kidney, skeletal muscle and pancreas. Within WAT, expression is enriched in adipocytes as compared to the stromal vascular fraction. Expression and secretion increases dramatically with adipogenesis. Highly expressed in skin (basal and suprabasal layers of the epidermis, hair follicles and endothelial cells). Expression is elevated in numerous metabolic and inflammatory diseases including psoriasis, obesity, type 2 diabetes, metabolic syndrome and cardiovascular disease. {ECO
GO function: receptor binding (IPI)
GO process: brown fat cell differentiation (IEA); chemotaxis (IEA); embryonic digestive tract development (IMP); inflammatory response (IEA); in utero embryonic development (IEP); positive regulation of chemotaxis (ISS); positive regulation of fat cell differentiation (ISS); positive regulation of glucose import in response to insulin stimulus (IDA); positive regulation of macrophage chemotaxis (IMP); positive regulation of protein phosphorylation (IDA); regulation of lipid catabolic process (ISS); retinoid metabolic process (IDA)
GO component: extracellular matrix (IDA); extracellular region (ISS); extracellular vesicular exosome (IDA)
Domains: Retinoic acid receptor responder protein 2